# NarL regulon (part 2 of 2)

Organism: Escherichia coli K-12 MG1655
Source: RegulonDB 14.5
Regulator type: transcription factor
Targets: 126 genes (38 activated, 81 repressed, 7 both)
Sequences: binding site in capitals, flanks in lower case

NarL, "nitrate/nitrite response regulator NarL," is a transcriptional dual regulator of many anaerobic electron transport and fermentation-related genes in the response to the availability of high concentrations of nitrate or nitrite . NarL activates expression of 51 operons in response to nitrate, mostly genes needed for nitrate respiration. NarL represses 41 operons involved in alternative respiratory pathways, such as fumarate reduction or fermentation of simple sugars . The response regulator NarL belongs to the LuxR/UhpA family and is part of the two-component system NarX-NarL. There is intensive cross-regulation with the paralogous two-component system NarQ-NarP . Each of the sensors, NarX and NarQ, is able to phosphorylate NarL and NarP, leading to the activation of both proteins. In the absence of nitrate and nitrite, NarX and NarQ stimulate the dephosphorylation of NarL-P and NarP-P .

Regulated transcription units and genes:
- hybOABCDEFG (promoter hybOp1, sigma70): hybO, hydrogenase 2 small subunit; hybA, hydrogenase 2 [Fe-S] protein; hybB, hydrogenase 2 membrane subunit; hybC, hydrogenase 2 large subunit; hybD, hydrogenase 2 maturation protease; hybE, hydrogenase 2-specific chaperone; hybF, hydrogenase maturation protein HybF; hybG, hydrogenase maturation factor HybG
    repressor when phosphorylated, site ataataaatgTGTGGTAaatggcgcat at 21.0 from the transcription start; weak evidence (a person inferred or reviewed a computer inference of sequence function based on similarity to a consensus sequence.; gene expression analysis). PMID 10537212
    repressor when phosphorylated, site tgatcaaacaTACGTATtatcttgctt at -76.0 from the transcription start; weak evidence (a person inferred or reviewed a computer inference of sequence function based on similarity to a consensus sequence.; gene expression analysis). PMID 10537212
    repressor when phosphorylated, site tttaattaatTACACTAatgcttcttc at -51.0 from the transcription start; weak evidence (a person inferred or reviewed a computer inference of sequence function based on similarity to a consensus sequence.; gene expression analysis). PMID 10537212
- caiF (promoter caiFp, sigma70): caiF, DNA-binding transcriptional activator CaiF
    repressor when phosphorylated; weak evidence (gene expression analysis). PMID 8631699
- focA-pflB (promoter focAp1, sigma70): focA, formate channel FocA; pflB, pyruvate formate-lyase
    repressor when phosphorylated, site atttgtatttAATAAATacgatcgata at -235.0 from the transcription start; strong evidence (a person inferred or reviewed a computer inference of sequence function based on similarity to a consensus sequence.; binding of purified proteins; gene expression analysis). PMID 7601827
    repressor when phosphorylated, site aatgtaggctTAATGATtagtctgagt at -348.0 from the transcription start; strong evidence (a person inferred or reviewed a computer inference of sequence function based on similarity to a consensus sequence.; binding of purified proteins; gene expression analysis). PMID 7601827
    repressor when phosphorylated, site tgtaggcttaATGATTAgtctgagtta at -346.0 from the transcription start; strong evidence (a person inferred or reviewed a computer inference of sequence function based on similarity to a consensus sequence.; binding of purified proteins; gene expression analysis). PMID 7601827
    repressor when phosphorylated, site catatatttgCATTAATaaaataattg at -286.0 from the transcription start; strong evidence (a person inferred or reviewed a computer inference of sequence function based on similarity to a consensus sequence.; binding of purified proteins; gene expression analysis). PMID 7601827
    repressor when phosphorylated, site taaaataattGTAATTAtaaggttaaa at -270.0 from the transcription start; strong evidence (a person inferred or reviewed a computer inference of sequence function based on similarity to a consensus sequence.; binding of purified proteins; gene expression analysis). PMID 7601827
    repressor when phosphorylated, site taataaatacGATCGATattgttactt at -226.0 from the transcription start; strong evidence (a person inferred or reviewed a computer inference of sequence function based on similarity to a consensus sequence.; binding of purified proteins; gene expression analysis). PMID 7601827
    repressor when phosphorylated, site ggaaaaaattCAACTCAtttgttaatt at -152.0 from the transcription start; strong evidence (a person inferred or reviewed a computer inference of sequence function based on similarity to a consensus sequence.; binding of purified proteins; gene expression analysis). PMID 7601827
    repressor when phosphorylated, site tttctcatctATAATGCtttgttagta at -20.0 from the transcription start; strong evidence (a person inferred or reviewed a computer inference of sequence function based on similarity to a consensus sequence.; binding of purified proteins; gene expression analysis). PMID 7601827
    repressor when phosphorylated, site aatcaaatatTTACTCCgtatttgcat at -101.0 from the transcription start; strong evidence (a person inferred or reviewed a computer inference of sequence function based on similarity to a consensus sequence.; binding of purified proteins; gene expression analysis). PMID 7601827
    repressor when phosphorylated, site gatatgatctATATCAAtttctcatct at -37.0 from the transcription start; strong evidence (a person inferred or reviewed a computer inference of sequence function based on similarity to a consensus sequence.; binding of purified proteins; gene expression analysis). PMID 7601827
    repressor when phosphorylated, site taaggttaaaTATCGGTaatttgtatt at -253.0 from the transcription start; strong evidence (a person inferred or reviewed a computer inference of sequence function based on similarity to a consensus sequence.; binding of purified proteins; gene expression analysis). PMID 7601827
- focA-pflB (promoter focAp3, sigma70): focA, formate channel FocA; pflB, pyruvate formate-lyase
    repressor when phosphorylated, site tttctcatctATAATGCtttgttagta at 302.0 from the transcription start; strong evidence (a person inferred or reviewed a computer inference of sequence function based on similarity to a consensus sequence.; binding of purified proteins; gene expression analysis). PMID 7601827
    repressor when phosphorylated, site gatatgatctATATCAAtttctcatct at 285.0 from the transcription start; strong evidence (a person inferred or reviewed a computer inference of sequence function based on similarity to a consensus sequence.; binding of purified proteins; gene expression analysis). PMID 7601827
    repressor when phosphorylated, site aatcaaatatTTACTCCgtatttgcat at 221.0 from the transcription start; strong evidence (a person inferred or reviewed a computer inference of sequence function based on similarity to a consensus sequence.; binding of purified proteins; gene expression analysis). PMID 7601827
    repressor when phosphorylated, site ggaaaaaattCAACTCAtttgttaatt at 170.0 from the transcription start; strong evidence (a person inferred or reviewed a computer inference of sequence function based on similarity to a consensus sequence.; binding of purified proteins; gene expression analysis). PMID 7601827
    repressor when phosphorylated, site taataaatacGATCGATattgttactt at 96.0 from the transcription start; strong evidence (a person inferred or reviewed a computer inference of sequence function based on similarity to a consensus sequence.; binding of purified proteins; gene expression analysis). PMID 7601827
    repressor when phosphorylated, site atttgtatttAATAAATacgatcgata at 87.0 from the transcription start; strong evidence (a person inferred or reviewed a computer inference of sequence function based on similarity to a consensus sequence.; binding of purified proteins; gene expression analysis). PMID 7601827
    repressor when phosphorylated, site taaggttaaaTATCGGTaatttgtatt at 69.0 from the transcription start; strong evidence (a person inferred or reviewed a computer inference of sequence function based on similarity to a consensus sequence.; binding of purified proteins; gene expression analysis). PMID 7601827
    repressor when phosphorylated, site taaaataattGTAATTAtaaggttaaa at 52.0 from the transcription start; strong evidence (a person inferred or reviewed a computer inference of sequence function based on similarity to a consensus sequence.; binding of purified proteins; gene expression analysis). PMID 7601827
    repressor when phosphorylated, site catatatttgCATTAATaaaataattg at 36.0 from the transcription start; strong evidence (a person inferred or reviewed a computer inference of sequence function based on similarity to a consensus sequence.; binding of purified proteins; gene expression analysis). PMID 7601827
    repressor when phosphorylated, site aatgtaggctTAATGATtagtctgagt at -27.0 from the transcription start; strong evidence (a person inferred or reviewed a computer inference of sequence function based on similarity to a consensus sequence.; binding of purified proteins; gene expression analysis). PMID 7601827
    repressor when phosphorylated, site tgtaggcttaATGATTAgtctgagtta at -25.0 from the transcription start; strong evidence (a person inferred or reviewed a computer inference of sequence function based on similarity to a consensus sequence.; binding of purified proteins; gene expression analysis). PMID 7601827
- hyaABCDEF (promoter hyaAp, sigma70): hyaA, hydrogenase 1 small subunit; hyaB, hydrogenase 1 large subunit; hyaC, hydrogenase 1 cytochrome b subunit; hyaD, putative hydrogenase 1 maturation protease HyaD; hyaE, putative HyaA chaperone; hyaF, protein HyaF
    repressor when phosphorylated, site ttattaacaaTACTTTCtggcgacgtg at 7.0 from the transcription start; weak evidence (a person inferred or reviewed a computer inference of sequence function based on similarity to a consensus sequence.; gene expression analysis). PMID 10537212
    repressor when phosphorylated, site aaagtttcacTACGCTTtattaacaat at -10.0 from the transcription start; weak evidence (a person inferred or reviewed a computer inference of sequence function based on similarity to a consensus sequence.; gene expression analysis). PMID 10537212
- moeAB (promoter moeAp, sigma70): moeA, molybdopterin molybdotransferase; moeB, molybdopterin synthase adenylyltransferase
    activator when phosphorylated, site atgactgcttTGCCCATagtattcgtc at -177.0 from the transcription start; weak evidence (automated inference based on similarity to consensus sequences; gene expression analysis). PMID 11357510
    activator when phosphorylated, site ttttatgaatTACTCATtcaatttttg at -109.0 from the transcription start; weak evidence (automated inference based on similarity to consensus sequences; gene expression analysis). PMID 11357510
- nuoABCEFGHIJKLMN (promoter nuoAp2, sigma70): nuoA, NADH:quinone oxidoreductase subunit A; nuoB, NADH:quinone oxidoreductase subunit B; nuoC, NADH:quinone oxidoreductase subunit CD; nuoE, NADH:quinone oxidoreductase subunit E; nuoF, NADH:quinone oxidoreductase subunit F; nuoG, NADH:quinone oxidoreductase subunit G; nuoH, NADH:quinone oxidoreductase subunit H; nuoI, NADH:quinone oxidoreductase subunit I; nuoJ, NADH:quinone oxidoreductase subunit J; nuoK, NADH:quinone oxidoreductase subunit K; nuoL, NADH:quinone oxidoreductase subunit L; nuoM, NADH:quinone oxidoreductase subunit M; nuoN, NADH:quinone oxidoreductase subunit N
    activator when phosphorylated, site gggcattaaaTGCTAATggtgttgata at -122.0 from the transcription start; weak evidence (a person inferred or reviewed a computer inference of sequence function based on similarity to a consensus sequence.; gene expression analysis). PMID 7565112
- fdhF (promoter fdhFp, sigma54): fdhF, formate dehydrogenase H
    repressor when phosphorylated; strong evidence (binding of purified proteins; gene expression analysis). PMID 12923080
- fdnGHI (promoter fdnGp, sigma70): fdnG, formate dehydrogenase N subunit α; fdnH, formate dehydrogenase N subunit β; fdnI, formate dehydrogenase N subunit γ
    activator when phosphorylated, site ctaccgctatTGAGGTAggtcaatttg at -100.0 from the transcription start; confirmed evidence (a person inferred or reviewed a computer inference of sequence function based on similarity to a consensus sequence.; binding of purified proteins; site mutation; gene expression analysis). PMID 12923080, 2168848, 8501030, 9302020
    activator when phosphorylated, site tgcgtttttcTACCGCTattgaggtag at -109.0 from the transcription start; strong evidence (binding of cellular extracts; site mutation; gene expression analysis). PMID 12923080, 1629153
    activator when phosphorylated, site tttgcgaaggCGGATTAttttgtggca at -77.0 from the transcription start; confirmed evidence (a person inferred or reviewed a computer inference of sequence function based on similarity to a consensus sequence.; binding of cellular extracts; site mutation; gene expression analysis). PMID 12923080, 2168848, 8501030, 9302020
    activator when phosphorylated, site cctgtcaggcAGTGGTGcgtttttcta at -124.0 from the transcription start; confirmed evidence (a person inferred or reviewed a computer inference of sequence function based on similarity to a consensus sequence.; binding of cellular extracts; site mutation; gene expression analysis). PMID 12923080, 2168848, 8057356, 8501030, 9302020
- aspA-dcuA (promoter aspAp, sigma70): aspA, aspartate ammonia-lyase; aspX, small regulatory RNA AspX; dcuA, C4-dicarboxylate transporter DcuA
    repressor when phosphorylated, site aactatttttGGTAGTAatcccaaagc at -112.0 from the transcription start; strong evidence (binding of purified proteins; gene expression analysis). PMID 15995204
    repressor when phosphorylated, site tttcacaaatTAATAATtaaggggtaa at -76.0 from the transcription start; strong evidence (binding of purified proteins; gene expression analysis). PMID 15995204
    repressor when phosphorylated, site ttaataattaAGGGGTAaaaaccgaca at -67.0 from the transcription start; strong evidence (binding of purified proteins; gene expression analysis). PMID 15995204
- nrfABCDEFG (promoter nrfAp, sigma70): nrfA, cytochrome c552 nitrite reductase; nrfB, periplasmic nitrite reductase penta-heme c-type cytochrome; nrfC, putative menaquinol-cytochrome c reductase 4Fe-4S subunit; nrfD, putative menaquinol-cytochrome c reductase subunit NrfD; nrfE, putative cytochrome c-type biogenesis protein NrfE; nrfF, putative formate-dependent nitrite reductase complex subunit NrfF; nrfG, putative formate-dependent nitrite reductase complex subunit NrfG
    activator when phosphorylated, site agatactgacTAACTCTaaagtggtat at -79.0 from the transcription start; confirmed evidence (binding of purified proteins; site mutation; automated inference based on similarity to consensus sequences; gene expression analysis; high-throughput dna affinity purification (dap) sequencing). PMID 11004182, 11929525, 15978080, 7854119, 8501030, 9302020, 34824476
    activator when phosphorylated, site tacatgcactTACAATTgattaaagac at -50.0 from the transcription start; confirmed evidence (site mutation; binding of purified proteins; a person inferred or reviewed a computer inference of sequence function based on similarity to a consensus sequence.; gene expression analysis; high-throughput dna affinity purification (dap) sequencing). PMID 11004182, 11929525, 7854119, 8501030, 9302020, 34824476
    activator when phosphorylated, site ctaactctaaAGTGGTAttttacatgc at -70.0 from the transcription start; confirmed evidence (site mutation; binding of purified proteins; a person inferred or reviewed a computer inference of sequence function based on similarity to a consensus sequence.; gene expression analysis; high-throughput dna affinity purification (dap) sequencing). PMID 11004182, 11929525, 15978080, 7854119, 8501030, 9302020, 34824476
    repressor when phosphorylated, site acattcacagTGTGGTTatttgttaca at -22.0 from the transcription start; confirmed evidence (site mutation; binding of purified proteins; a person inferred or reviewed a computer inference of sequence function based on similarity to a consensus sequence.; gene expression analysis). PMID 11004182, 11929525, 7854119, 8501030, 9302020
    repressor when phosphorylated, site tacatgcactTACAATTgattaaagac at -50.0 from the transcription start; confirmed evidence (site mutation; binding of purified proteins; a person inferred or reviewed a computer inference of sequence function based on similarity to a consensus sequence.; gene expression analysis; high-throughput dna affinity purification (dap) sequencing). PMID 11004182, 11929525, 7854119, 8501030, 9302020, 34824476
- torCAD (promoter torCp, sigma70): torC, cytochrome c menaquinol dehydrogenase TorC; torA, trimethylamine N-oxide reductase 1; torD, trimethylamine-N-oxide reductase-specific chaperone
    repressor when phosphorylated; weak evidence (inferred from mutant phenotype). PMID 3035558
- cydDC (promoter cydDp, sigma70): cydD, heme ABC transporter subunit CydD; cydC, heme ABC transporter subunit CydC
    activator when phosphorylated, site tgcggaacgcTACCTCGatggtttagc at -80.0 from the transcription start; weak evidence (a person inferred or reviewed a computer inference of sequence function based on similarity to a consensus sequence.; gene expression analysis). PMID 9335308
    activator when phosphorylated, site gccaggccatTACTTCGgccggtacag at -126.0 from the transcription start; weak evidence (a person inferred or reviewed a computer inference of sequence function based on similarity to a consensus sequence.; gene expression analysis). PMID 9335308
- hcp-hcr-poxB (promoter hcpp1): hcp, protein S-nitrosylase; hcr, NADH oxidoreductase; poxB, pyruvate oxidase
    activator when phosphorylated, site atacctctctGGCGGTAgatccctgcc at -100.0 from the transcription start; strong evidence (a person inferred or reviewed a computer inference of sequence function based on similarity to a consensus sequence.; binding of purified proteins; gene expression analysis). PMID 15667305, 17449618
    activator when phosphorylated, site ctctgcgtaaTACCTCTctggcggtag at -109.0 from the transcription start; strong evidence (a person inferred or reviewed a computer inference of sequence function based on similarity to a consensus sequence.; binding of purified proteins; gene expression analysis). PMID 15667305, 17449618
- ubiCA (promoter ubiCp, sigma70): ubiC, chorismate lyase; ubiA, 4-hydroxybenzoate octaprenyltransferase
    repressor when phosphorylated; weak evidence (gene expression analysis). PMID 15902464
- norVW (promoter norVp, sigma54): norV, anaerobic nitric oxide reductase flavorubredoxin; norW, NADH:flavorubredoxin reductase
    repressor when phosphorylated, site ctactcattaATGGGCAtaattttatt at -69.0 from the transcription start; weak evidence (a person inferred or reviewed a computer inference of sequence function based on similarity to a consensus sequence.; gene expression analysis). PMID 12586421
    repressor when phosphorylated, site tcattttgacTACTCATtaatgggcat at -78.0 from the transcription start; weak evidence (a person inferred or reviewed a computer inference of sequence function based on similarity to a consensus sequence.; gene expression analysis). PMID 12586421
- dcuSR (promoter dcuSp, sigma70): dcuS, sensor histidine kinase DcuS; dcuR, DNA-binding transcriptional activator DcuR
    repressor when phosphorylated, site caatcattctTACTCCCtttgaattac at -40.0 from the transcription start; strong evidence (a person inferred or reviewed a computer inference of sequence function based on similarity to a consensus sequence.; binding of purified proteins; gene expression analysis). PMID 15995204
    repressor when phosphorylated, site ttactcccttTGAATTAcccgcctcat at -31.0 from the transcription start; strong evidence (a person inferred or reviewed a computer inference of sequence function based on similarity to a consensus sequence.; binding of purified proteins; gene expression analysis). PMID 15995204
- yeaR-yoaG (promoter yeaRp, sigma70): yeaR, DUF1971 domain-containing protein YeaR; yoaG, DUF1869 domain-containing protein YoaG
    activator when phosphorylated, site tgctaaaaagTAACCAAtaaatggtat at -48.0 from the transcription start; strong evidence (automated inference based on similarity to consensus sequences; binding of purified proteins; electrophoretic mobility shift assay with purified protein evidence; gene expression analysis; beta-galactosidase reporter gene assay evidence). PMID 17720788, 19245365, 38197271
    activator when phosphorylated, site gtaaccaataAATGGTAtttaaaatgc at -39.0 from the transcription start; strong evidence (automated inference based on similarity to consensus sequences; binding of purified proteins; electrophoretic mobility shift assay with purified protein evidence; gene expression analysis; beta-galactosidase reporter gene assay evidence). PMID 17720788, 19245365, 38197271
- ytfE (promoter ytfEp): ytfE, [Fe-S] cluster repair protein YtfE
    activator when phosphorylated, site aataagcctcTGCTACGtaagggttat at -50.0 from the transcription start; weak evidence (automated inference based on similarity to consensus sequences). PMID 16261196
    activator when phosphorylated, site ctgctacgtaAGGGTTAtagcttttgc at -41.0 from the transcription start; weak evidence (automated inference based on similarity to consensus sequences). PMID 16261196
- ydhYVWXUT (promoter ydhYp, sigma38): ydhY, putative 4Fe-4S ferredoxin-like protein YdhY; ydhV, putative oxidoreductase YdhV; ydhW, uncharacterized protein YdhW; ydhX, putative 4Fe-4S ferredoxin-like protein YdhX; ydhU, putative cytochrome YdhU; ydhT, uncharacterized protein YdhT
    repressor when phosphorylated, site ttttttctccTAACCATaaaggattag at 6.0 from the transcription start; confirmed evidence (a person inferred or reviewed a computer inference of sequence function based on similarity to a consensus sequence.; binding of purified proteins; site mutation; gene expression analysis; high-throughput dna affinity purification (dap) sequencing). PMID 18227264, 34824476
    repressor when phosphorylated, site ctaaccataaAGGATTAgtttatcggc at 15.0 from the transcription start; confirmed evidence (a person inferred or reviewed a computer inference of sequence function based on similarity to a consensus sequence.; binding of purified proteins; site mutation; gene expression analysis; high-throughput dna affinity purification (dap) sequencing). PMID 18227264, 34824476
    repressor when phosphorylated, site gggctcagaaTAATCACattatttttt at -16.0 from the transcription start; confirmed evidence (a person inferred or reviewed a computer inference of sequence function based on similarity to a consensus sequence.; binding of purified proteins; site mutation; gene expression analysis; high-throughput dna affinity purification (dap) sequencing). PMID 18227264, 34824476
    repressor when phosphorylated, site ttttaattgaTAACGATcaatgttaag at -42.0 from the transcription start; weak evidence (a person inferred or reviewed a computer inference of sequence function based on similarity to a consensus sequence.; gene expression analysis). PMID 18227264

Encoded by: narL
Also called: NarR; NarL; nitrate/nitrite response regulator NarL; FrdR
Active forms: DNA-binding transcriptional dual regulator NarL-phosphorylated
